Caption: Interleukin-15 (IL-15), produced by cells of haematopoietic or non-haematopoietic origin, can act on dendritic cells (DCs) — possibly in an autocrine manner if the source of IL-15 is a DC — and endow them with the ability to secrete IL-12 and IL-23 and to promote the differentiation of T helper 1 (TH1) and TH17 cells. In addition, IL-15 blocks the ability of transforming growth factor-β (TGFβ) to suppress the activation of T cells by impairing SMAD3-dependent TGFβ-induced signalling. By activating the phosphoinositide 3-kinase (PI3K) pathway, IL-15 renders effector CD8+ T cells unresponsive to the suppressive effect of forkhead box P3 (FOXP3)+regulatory T (TReg) cells. In addition to its ability to upregulate the expression of activating natural killer (NK) receptors such as natural killer group 2, member D (NKG2D), which endows cytotoxic T cells with lymphokine-activated killer (LAK) activity, IL-15 lowers the T cell receptor (TCR) activation threshold. IL-15 synergizes with the NKG2D cytolytic signalling pathway, leading to the activation of cytosolic phospholipase A2 (cPLA2), which in turn crucially regulates NKG2D-mediated degranulation and cytolysis and induces the release of arachidonic acid. Arachidonic acid can promote inflammation and the recruitment and activation of granulocytes. Finally, IL-15 promotes interferon-γ (IFNγ) production by group 1 innate lymphoid cells (ILC1s) and NK cells and cytotoxic pathways in NK cells. All of these IL-15-mediated immunological effects are directed towards promoting protection against intracellular pathogens but can also lead to tissue destruction.
Paper: IL-15 functions as a danger signal to regulate tissue-resident T cells and tissue destruction. Bana Jabri, et al. Nat Rev Immunol. ;15(12):771-783. PMC5079184, Figure 2
Pathway figure: IL-15 functions as a danger signal to regulate tissue-resident T cells and tissue destruction
